Equation: a 1-acyl-2-hexadecanoyl-glycerolipid + 2 reduced [2Fe-2S]-[ferredoxin] + O2 + 2 H(+) = a 1-acyl-2-[(3E)-hexadec-3-enoyl]-glycerolipid + 2 oxidized [2Fe-2S]-[ferredoxin] + 2 H2O
Left side:
- a 1-acyl-2-hexadecanoyl-glycerolipid [1-acyl-2-palmitoylglycerolipid]: CHEBI:86999; formula C20H36O5R2, charge 0; SMILES *OC[C@@H](COC(*)=O)OC(=O)CCCCCCCCCCCCCCC
- O2 [dioxygen]: CHEBI:15379; formula O2, charge 0; SMILES O=O
- 2 x reduced [2Fe-2S]-[ferredoxin]: GENERIC:10001; reactive part [2Fe-2S](1+) (CHEBI:33738)
- 2 x H(+) [hydron]: CHEBI:15378; formula H, charge 1; SMILES [H+]
Right side:
- a 1-acyl-2-[(3E)-hexadec-3-enoyl]-glycerolipid [1-acyl-2-[(3E)-hexadec-3-enoyl]-glycerolipid]: CHEBI:87002; formula C20H34O5R2, charge 0; SMILES *OC[C@@H](COC(*)=O)OC(=O)C/C=C/CCCCCCCCCCCC
- 2 x oxidized [2Fe-2S]-[ferredoxin]: GENERIC:10000; reactive part [2Fe-2S](2+) (CHEBI:33737)
- 2 x H2O [water]: CHEBI:15377; formula H2O, charge 0; SMILES O
Reaction SMILES (left to right): *OC[C@@H](COC(*)=O)OC(=O)CCCCCCCCCCCCCCC.S1[Fe]S[Fe+]1.S1[Fe]S[Fe+]1.O=O.[H+].[H+]>>*OC[C@@H](COC(*)=O)OC(=O)C/C=C/CCCCCCCCCCCC.S1[Fe+]S[Fe+]1.S1[Fe+]S[Fe+]1.[H]O[H].[H]O[H]
Status: approved, chemically balanced.

Enzymes curated in Swiss-Prot (1 proteins, 1 organisms):
- Arabidopsis thaliana (Mouse-ear cress): FAD4 (Q9SZ42; experimental; PMID:19682287)

Literature: PMID:19682287, PMID:17158889

Enzyme classification: EC 1.14.19.43, palmitoyl-[glycerolipid] 3-(E)-desaturase
Gene Ontology function: GO:0102654 palmitoyl-[glycerolipid] 3-(E)-desaturase activity
Cross-references: MetaCyc RXN-16053
Rhea entry RHEA:46764.
